Gluconeogenesis in Polaromonas naphthalenivorans (strain CJ2)

Class: Carbohydrate biosynthesis

Member: Fructose-1,6-bisphosphatase class 1 1, gene fbp1 (Pnap_1067), UniProt A1VL56, EC 3.1.3.11
  beta-D-fructose 1,6-bisphosphate + H2O = beta-D-fructose 6-phosphate + phosphate [RHEA:11064]
  Cofactors: Mg(2+)
  Location: Cytoplasm
  Evidence for the pathway: by sequence model
Member: Fructose-1,6-bisphosphatase class 1 2, gene fbp2 (Pnap_1982), UniProt A1VNR3, EC 3.1.3.11
  beta-D-fructose 1,6-bisphosphate + H2O = beta-D-fructose 6-phosphate + phosphate [RHEA:11064]
  Cofactors: Mg(2+)
  Location: Cytoplasm
  Evidence for the pathway: by sequence model
Member: Glucose-6-phosphate isomerase, gene pgi (Pnap_0655), UniProt A1VJZ6, EC 5.3.1.9
  alpha-D-glucose 6-phosphate = beta-D-fructose 6-phosphate [RHEA:11816]
  Location: Cytoplasm
  Function: Catalyzes the reversible isomerization of glucose-6-phosphate to fructose-6-phosphate.
  Evidence for the pathway: by sequence model
